Slc10a6, solute carrier family 10 (sodium/bile acid cotransporter), member 6 (Rattus norvegicus)

Lipid-related gene in the LIPID MAPS Proteome Database (LMP013039). Gene ID 289459. UniProt Q70EX6.

Synonyms: Soat;
Map Location: 14p22
Summary: a putative member of the Slc10 transporter family which may be involved in estrone-3-sulfate and DHEAS transport in peripheral tissues [RGD, Feb 2006]
Function: Transports sulfoconjugated steroid hormones, as well as taurolithocholic acid-3-sulfate and sulfoconjugated pyrenes in a sodium-dependent manner
Ptm: Glycosylated
Similarity: Belongs to the bile acid:sodium symporter (BASS) (TC 2.A.28) family
Subcellular Location: Membrane ; Multi-pass membrane protein .
Tissue Specificity: Highly expressed in heart, lung, spleen and adrenal gland. Moderately expressed in skeletal muscle, testis and small intestine
Reactome pathways: SLC-mediated transmembrane transport; Transmembrane transport of small molecules; Transport of glucose and other sugars, bile salts and organic acids, metal ions and amine compounds
GO function: bile acid:sodium symporter activity (IEA); sodium-dependent organic anion transmembrane transporter activity (IDA)
GO process: sodium-dependent organic anion transport (IDA)
GO component: integral component of membrane (IEA)
Domains: Bile acid:sodium symporter/arsenical resistance protein Acr3